MNXR122930: trans-Delta2-decenoyl-[acp]-reductase

Reaction: NADH (MNXM10) + H(+) (MNXM1) + O-(S-2E-decenoylpantetheine-4'-phosphoryl)-L-serine residue (MNXM6456) = O-(S-decanoylpantetheine-4'-phosphoryl)-L-serine residue (MNXM728617) + NAD(+) (MNXM8)
Mass and charge balanced.
Compounds:
- NADH (MNXM10; chebi:57945), C21H27N7O14P2, charge -2, SMILES NC(=O)C1=CN([C@@H]2O[C@H](COP(=O)([O-])OP(=O)([O-])OC[C@H]3O[C@@H](N4C=NC5=C4N=CN=C5N)[C@H](O)[C@@H]3O)[C@@H](O)[C@H]2O)C=CC1
- H(+) (MNXM1; mnx:PROTON), H, charge 1, SMILES [H+]
- O-(S-2E-decenoylpantetheine-4'-phosphoryl)-L-serine residue (MNXM6456; chebi:78467), C24H41N3O9PS*2, charge -1, SMILES [*]N[C@@H](COP(=O)([O-])OCC(C)(C)[C@@H](O)C(=O)NCCC(=O)NCCSC(=O)/C=C/CCCCCCC)C([*])=O
- O-(S-decanoylpantetheine-4'-phosphoryl)-L-serine residue (MNXM728617; chebi:78468), C24H43N3O9PS*2, charge -1, SMILES [*]N[C@@H](COP(=O)([O-])OCC(C)(C)[C@@H](O)C(=O)NCCC(=O)NCCSC(=O)CCCCCCCCC)C([*])=O
- NAD(+) (MNXM8; chebi:57540), C21H26N7O14P2, charge -1, SMILES NC(=O)C1=CC=C[N+]([C@@H]2O[C@H](COP(=O)([O-])OP(=O)([O-])OC[C@H]3O[C@@H](N4C=NC5=C4N=CN=C5N)[C@H](O)[C@@H]3O)[C@@H](O)[C@H]2O)=C1
EC numbers: 1.3.1.9 (enoyl-[acyl-carrier-protein] reductase (NADH))

The same reaction in each source database:
- MetaCyc RXN-9660 (trans-Delta2-decenoyl-[acp]-reductase): a decanoyl-[acp] + NAD+ <= a (2E)-dec-2-enoyl-[acp] + NADH + H+
